SOX1: pathway-derived functional interactions
Reactome functional interaction network. Organism: Homo sapiens.

- SOX1 is acted on by [expression control] CTBP2, SUZ12, TCF12.